PPP3 (Calcineurin) (PPP3 (Calcineurin) regulatory and catalytic subunits)
Signalling relations curated in SPIKE. Organism: Homo sapiens.
Calcineurin is a calcium/calmodulin-dependent protein phosphatase composed of two subunits, a regulatory subunit of calcineurin B (CNB) and a catalytic subunit of calcineurin A (CNA).

- Complex with members: PPP3R1, PPP3CC, PPP3R2, PPP3CA, PPP3CB
- Upstream: Ca/CaM activates (+) PPP3 (Calcineurin) by physical interaction, acting on PPP3CA [Guo 2011, PMID 21443864]
- Upstream: Ca_2+ activates (+) PPP3 (Calcineurin), acting on PPP3CA [Guo 2011, PMID 21443864]
- Upstream: RCAN1 inhibits (-) PPP3 (Calcineurin) by physical interaction, acting on PPP3CA [Vega 2002, PMID 12063245]
- Upstream: FKBP4 inhibits (-) PPP3 (Calcineurin) by physical interaction, acting on PPP3CA [Cereghetti 2010, PMID 20489733]
- Downstream: PPP3 (Calcineurin) activates (+) NFATs by dephosphorylation [Wang 2003, PMID 12791979]
- Downstream: PPP3 (Calcineurin) activates (+) DNM1L by dephosphorylation [Cereghetti 2010, PMID 20489733]
- Downstream: PPP3 (Calcineurin) activates (+) DAPK2 by dephosphorylation [Wang 2011, PMID 21186368]